Organism: Homo sapiens
Source: TRRUST v2
Content: regulatory links found by sentence-based text mining and checked by hand

Activated targets (1):
- SLC2A4 (solute carrier family 2 member 4): PMID 14630949

Transcription factor: SLC2A4RG (SLC2A4 regulator)
